A KEGG ortholog group

[Functional classification]
KEGG Orthology (KO) > Brite Hierarchies > Protein families: genetic information processing > Messenger RNA biogenesis
KEGG Orthology (KO) > Brite Hierarchies > Protein families: genetic information processing > Chromosome and associated proteins
Messenger RNA biogenesis > Eukaryotic type > mRNA surveillance and transport factors > Transport factors > TREX complex
Chromosome and associated proteins > Eukaryotic type > Histone modification proteins > HMT complexes > CHTOP-methylosome complex

Name of this ortholog: chromatin target of PRMT1 protein
KEGG ortholog K28424
Symbol: CHTOP

[Genes in model organisms]
Homo sapiens (human): CHTOP
Mus musculus (house mouse): Chtop
Rattus norvegicus (rat): Chtop, Chtopl1
Danio rerio (zebrafish): chtopa, chtopb

[References]
van Dijk TB et al. Friend of Prmt1, a novel chromatin target of protein arginine methyltransferases. Mol Cell Biol 30:260-72 (2010) doi:10.1128/MCB.00645-09
